superpathway of glycerol degradation to 1,3-propanediol

Source: MetaCyc pathway diagram

Processes:
1. glycerol + NAD+ <=> dihydroxyacetone + NADH + H+
   catalysed by: GldA (needs or is activated by K+, ammonium, Rb+) (inhibited by 8-hydroxyquinoline, N-ethylmaleimide, o-phenanthroline, Ca2+, Cu2+); glycerol dehydrogenase (needs or is activated by ammonium) (inhibited by 2-mercaptoethanol, iodoacetamide, N-ethylmaleimide, EDTA, dithioerythritol); DhaD (needs or is activated by Mn2+) (inhibited by Zn2+)
2. ATP + dihydroxyacetone => H+ + DHAP + ADP
   catalysed by: dihydroxyacetone kinase 1; dihydroxyacetone kinase / FAD-AMP lyase (cyclizing); DhaK (needs or is activated by Ca2+, Mg2+); dihydroxyacetone kinase; dihydroxyacetone kinase 2
3. glycerol => H2O + 3-hydroxypropionaldehyde
   catalysed by: glycerol dehydratase (DhaC, DhaB, DhaE); glycerol dehydratase; glycerol dehydratase (PduD, PduC, PduE) (needs or is activated by adenosylcobalamin) (inhibited by Ag+, Hg2+, p-chloromercuribenzoate)
4. NADH + H+ + 3-hydroxypropionaldehyde <=> NAD+ + 1,3-propanediol
   catalysed by: DhaT (needs or is activated by Mn2+, Fe2+); DhaT (needs or is activated by Fe2+, Mn2+); DhaT; 1,3-propanediol dehydrogenase (needs or is activated by Mn2+)

Identifier: GOLPDLCAT-PWY
